streptothricin acetyltransferase
KEGG ortholog K19273
Symbol: sat4
EC: 2.3.-.-

## Functional classification
- KEGG Orthology (KO) > Brite Hierarchies > Protein families: signaling and cellular processes > Antimicrobial resistance genes
- Antimicrobial resistance genes > Gene variants > Aminoglycoside resistance genes > Other acetyltransferases

## Genes in model organisms
- Bacillus subtilis subsp. subtilis 168: yyaR

## Cross-references
- COG: COG0454 COG0456

## References
- Schwarz FV et al. Sequence of the 50-kb conjugative multiresistance plasmid pRE25 from Enterococcus faecalis RE25. Plasmid 46:170-87 (2001) doi:10.1006/plas.2001.1544
- Shaw KJ et al. Molecular genetics of aminoglycoside resistance genes and familial relationships of the aminoglycoside-modifying enzymes. Microbiol Rev 57:138-63 (1993) PMID:8385262
- Burckhardt RM and Escalante-Semerena JC. In Bacillus subtilis, the SatA (Formerly YyaR) Acetyltransferase Detoxifies Streptothricin via Lysine Acetylation. Appl Environ Microbiol 83:e01590-17 (2017) doi:10.1128/AEM.01590-17
